Organism: Sulfolobus acidocaldarius (strain ATCC 33909 / DSM 639 / JCM 8929 / NBRC 15157 / NCIMB 11770)

Sub-pathway: L-valine from pyruvate
Step 2 of 4: Ketol-acid reductoisomerase (NADP(+)), gene ilvC (Saci_1559), UniProt Q4J8K9, EC 1.1.1.86
  (2R)-2,3-dihydroxy-3-methylbutanoate + NADP(+) = (2S)-2-acetolactate + NADPH + H(+) [RHEA:22068]
  (2R,3R)-2,3-dihydroxy-3-methylpentanoate + NADP(+) = (S)-2-ethyl-2-hydroxy-3-oxobutanoate + NADPH + H(+) [RHEA:13493]
  Cofactors: Mg(2+)
  Function: Involved in the biosynthesis of branched-chain amino acids (BCAA). Catalyzes an alkyl-migration followed by a ketol-acid reduction of (S)-2-acetolactate (S2AL) to yield (R)-2,3-dihydroxy-isovalerate. In the isomerase reaction, S2AL is rearranged via a Mg-dependent methyl migration to produce 3-hydroxy-3-methyl-2-ketobutyrate (HMKB). In the reductase reaction, this 2-ketoacid undergoes a metal-dependent reduction by NADPH to yield (R)-2,3-dihydroxy-isovalerate.
  Evidence for the pathway: by sequence model
Step 3 of 4: Dihydroxy-acid dehydratase, gene ilvD (Saci_1715), UniProt Q4J860, EC 4.2.1.9
  (2R)-2,3-dihydroxy-3-methylbutanoate => 3-methyl-2-oxobutanoate + H2O [RHEA:24809]
  (2R,3R)-2,3-dihydroxy-3-methylpentanoate => (S)-3-methyl-2-oxopentanoate + H2O [RHEA:27694]
  Cofactors: [2Fe-2S] cluster, Mg(2+)
  Evidence for the pathway: by sequence model

Pathway: L-valine biosynthesis (amino-acid biosynthesis) in Sulfolobus acidocaldarius (strain ATCC 33909 / DSM 639 / JCM 8929 / NBRC 15157 / NCIMB 11770).
